iEcolC_1368: Alternate Carbon Metabolism
Organism: Escherichia coli ATCC 8739
198 reactions and 178 genes.

1. 3-(3-hydroxy-phenyl)propionate hydroxylase, EC 1.14.13.127
   3-(3-hydroxy-phenyl)propionate + H+ + NADH + O2 => 3-(2,3-Dihydroxyphenyl)propanoate + H2O + NAD+  (cytosol)
   Genes: EcolC_3278
   Rhea 24786, 24787; KEGG R06786; MetaNetX MNXR94903

2. 2,3-dihydroxypheylpropionate 1,2-dioxygenase, EC 1.13.11.16
   3-(2,3-Dihydroxyphenyl)propanoate + O2 => H+ + 2-Hydroxy-6-oxonona-2,4-diene-1,9-dioate  (cytosol)
   Genes: EcolC_3277
   Rhea 23840, 23843; KEGG R04376; MetaNetX MNXR100695

3. 2-hydroxy-6-ketonona-2,4-dienedioic acid hydrolase, EC 3.7.1.14
   H2O + 2-Hydroxy-6-oxonona-2,4-diene-1,9-dioate => H+ + 2-Oxopent-4-enoate + Succinate  (cytosol)
   Genes: EcolC_3276
   MetaNetX MNXR138518

4. 2-oxopent-4-enoate hydratase, EC 4.2.1.80
   H2O + 2-Oxopent-4-enoate => 4-Hydroxy-2-oxopentanoate  (cytosol)
   Genes: EcolC_3275
   Rhea 22582, 22581; MetaNetX MNXR126136

5. 4-hydroxy-2-oxopentanoate aldolase, EC 4.1.3.39, 4.1.2.n4
   4-Hydroxy-2-oxopentanoate => Acetaldehyde + Pyruvate  (cytosol)
   Genes: EcolC_3273
   KEGG R00750; MetaNetX MNXR100679

6. Aldehyde dehydrogenase (acetaldehyde, NAD), EC 1.2.1.3, 1.2.1.5
   Acetaldehyde + H2O + NAD+ => Acetate + 2 H+ + NADH  (cytosol)
   Genes: EcolC_2325
   Rhea 25294, 25297; KEGG R00710; MetaNetX MNXR95749

7. Aldehyde dehydrogenase (acetaldehyde, NADP), EC 1.2.1.4, 1.2.1.-, 1.2.1.5
   Acetaldehyde + H2O + NADP+ => Acetate + 2 H+ + NADPH  (cytosol)
   Genes: EcolC_0125
   Rhea 25298, 25300; KEGG R00711; MetaNetX MNXR95750

8. 2-dehydro-3-deoxy-6-phosphogalactonate aldolase, EC 4.1.2.21, 4.1.2.55
   2-Dehydro-3-deoxy-D-galactonate 6-phosphate <=> Glyceraldehyde 3-phosphate + Pyruvate  (cytosol)
   Genes: EcolC_0010
   Rhea 24464, 24466; KEGG R01064; MetaNetX MNXR97220

9. Tagatose-bisphosphate aldolase, EC 4.1.2.40
   D-Tagatose 1,6-biphosphate <=> Dihydroxyacetone phosphate + Glyceraldehyde 3-phosphate  (cytosol)
   Genes: (EcolC_0568 and EcolC_0561) or (EcolC_1552 and EcolC_1551)
   Rhea 22949, 22950; KEGG R01069; MetaNetX MNXR104798

10. L-fuculose 1-phosphate aldolase, EC 4.1.2.17
   L-Fuculose 1-phosphate <=> Dihydroxyacetone phosphate + L-Lactaldehyde  (cytosol)
   Genes: EcolC_0974 or EcolC_0912
   Rhea 12934, 12936; KEGG R02262; MetaNetX MNXR99470

11. Glycerol-3-phosphate dehydrogenase (NADP), EC 1.1.1.94
   Glycerol 3-phosphate + NADP+ <=> Dihydroxyacetone phosphate + H+ + NADPH  (cytosol)
   Genes: EcolC_0100
   Rhea 11096, 11099; KEGG R00844; MetaNetX MNXR99877

12. Rhamnulose-1-phosphate aldolase, EC 4.1.2.19
   L-Rhamnulose 1-phosphate <=> Dihydroxyacetone phosphate + L-Lactaldehyde  (cytosol)
   Genes: EcolC_4115
   Rhea 19689, 19691; KEGG R02263; MetaNetX MNXR104043

13. Lactaldehyde dehydrogenase, EC 1.2.1.22
   H2O + L-Lactaldehyde + NAD+ => 2 H+ + L-Lactate + NADH  (cytosol)
   Genes: EcolC_2243
   Rhea 14279, 14277; KEGG R01446; MetaNetX MNXR101018

14. Lacaldehyde reductase (S-propane-1,2-diol forming), EC 1.1.1.77
   H+ + L-Lactaldehyde + NADH <=> (S)-Propane-1,2-diol + NAD+  (cytosol)
   Genes: EcolC_0913
   Rhea 15936, 15935; KEGG R02258; MetaNetX MNXR95714

15. Methylisocitrate lyase, EC 4.1.3.30
   Methylisocitrate <=> Pyruvate + Succinate  (cytosol)
   Genes: EcolC_3293
   Rhea 16812, 16811; KEGG R00409; MetaNetX MNXR101415

16. Propanoyl-CoA: succinate CoA-transferase, EC 2.8.3.1
   Propanoyl-CoA + Succinate => Propionate (n-C3:0) + Succinyl-CoA  (cytosol)
   Genes: EcolC_0790
   MetaNetX MNXR103103

17. Acetate-CoA ligase (ADP-forming), EC 6.2.1.13
   ATP + CoA + Propionate (n-C3:0) => ADP + Phosphate + Propanoyl-CoA  (cytosol)
   Genes: EcolC_3958
   MetaNetX MNXR95221

18. 2-methylcitrate synthase, EC 2.3.3.5
   H2O + Oxaloacetate + Propanoyl-CoA => 2-Methylcitrate + CoA + H+  (cytosol)
   Genes: EcolC_3292
   Rhea 23781, 23780; KEGG R00931; MetaNetX MNXR101417

19. 2-methylcitrate dehydratase, EC 4.2.1.79
   2-Methylcitrate => Cis-2-Methylaconitate + H2O  (cytosol)
   Genes: EcolC_3291
   Rhea 17725, 17728; KEGG R04424; MetaNetX MNXR101413

20. 2-methylisocitrate dehydratase, EC 4.2.1.99
   Cis-2-Methylaconitate + H2O <=> Methylisocitrate  (cytosol)
   Genes: EcolC_3541
   Rhea 17943, 17944; KEGG R04425; MetaNetX MNXR101580

21. Phosphate acetyltransferase, EC 2.3.1.8, 2.3.1.222
   Phosphate + Propanoyl-CoA => CoA + Propanoyl phosphate  (cytosol)
   Genes: EcolC_1355
   Rhea 28046, 28049; KEGG R00921; MetaNetX MNXR102416

22. Propionate kinase, EC 2.7.2.15
   ADP + Propanoyl phosphate <=> ATP + Propionate (n-C3:0)  (cytosol)
   Genes: EcolC_0583
   MetaNetX MNXR95897

23. Methylmalonyl-CoA mutase
   Succinyl-CoA => (S)-Methylmalonyl-CoA  (cytosol)
   Genes: EcolC_0793
   MetaNetX MNXR101660

24. Methylmalonyl-CoA decarboxylase, EC 4.1.1.9, 4.1.1.41
   H+ + (S)-Methylmalonyl-CoA => CO2 + Propanoyl-CoA  (cytosol)
   Genes: EcolC_0791
   Rhea 21398, 21397; KEGG R00923; MetaNetX MNXR101656

25. Methylmalonyl-CoA mutase, EC 5.4.99.2
   Succinyl-CoA => (R)-Methylmalonyl-CoA  (cytosol)
   Genes: EcolC_0793
   Rhea 22891, 22888; KEGG R00833; MetaNetX MNXR101661

26. Alpha-amylase
   1,4-alpha-D-glucan => Maltohexaose  (cytosol)
   Genes: EcolC_1712
   MetaNetX MNXR95153

27. Amylomaltase (maltohexaose), EC 2.4.1.25
   Maltose + Maltohexaose => D-Glucose + Maltoheptaose  (cytosol)
   Genes: EcolC_0297
   MetaNetX MNXR95803

28. D-glucose O-acetyltransferase, EC 2.3.1.79
   Acetyl-CoA + D-Glucose <=> 6-Acetyl-D-glucose + CoA  (cytosol)
   Genes: EcolC_3157
   MetaNetX MNXR143129

29. Xylose isomerase, EC 5.3.1.5
   D-Glucose <=> D-Fructose  (cytosol)
   Genes: EcolC_0149
   Rhea 28546, 28547; KEGG R00307; MetaNetX MNXR105254

30. Hexokinase (D-fructose:ATP), EC 2.7.1.1, 2.7.1.4
   ATP + D-Fructose => ADP + D-Fructose 6-phosphate + H+  (cytosol)
   Genes: EcolC_3238
   KEGG R00867; MetaNetX MNXR100614

31. Allulose 6-phosphate epimerase, EC 5.1.3.-
   Allulose 6-phosphate <=> D-Fructose 6-phosphate  (cytosol)
   Genes: EcolC_3941
   KEGG R09031; MetaNetX MNXR95774

32. D-fructose 6-phosphate phosphatase
   D-Fructose 6-phosphate + H2O => D-Fructose + Phosphate  (cytosol)
   Genes: EcolC_2822
   MetaNetX MNXR99077

33. Mannitol-1-phosphate 5-dehydrogenase, EC 1.1.1.17
   D-Mannitol 1-phosphate + NAD+ <=> D-Fructose 6-phosphate + H+ + NADH  (cytosol)
   Genes: EcolC_0112
   Rhea 19664, 19663; KEGG R02703; MetaNetX MNXR101311

34. Mannose-6-phosphate isomerase, EC 5.3.1.8
   D-Mannose 6-phosphate <=> D-Fructose 6-phosphate  (cytosol)
   Genes: EcolC_2017
   KEGG R01819; MetaNetX MNXR101382

35. Sorbitol-6-phosphate dehydrogenase, EC 1.1.1.140
   NAD+ + D-Sorbitol 6-phosphate <=> D-Fructose 6-phosphate + H+ + NADH  (cytosol)
   Genes: EcolC_1007
   Rhea 19840, 19839; KEGG R05607; MetaNetX MNXR104285

36. Maltodextrin glucosidase (maltoheptaose), EC 3.2.1.20
   H2O + Maltoheptaose => D-Glucose + Maltohexaose  (cytosol)
   Genes: EcolC_3230
   MetaNetX MNXR101623

37. Maltodextrin glucosidase (maltohexaose), EC 3.2.1.20
   H2O + Maltohexaose => D-Glucose + Maltopentaose  (cytosol)
   Genes: EcolC_3230
   MetaNetX MNXR101622

38. Amylomaltase (maltopentaose), EC 2.4.1.25
   Maltose + Maltopentaose => D-Glucose + Maltohexaose  (cytosol)
   Genes: EcolC_0297
   MetaNetX MNXR95802

39. Maltodextrin phosphorylase (maltohexaose), EC 2.4.1.1
   Maltohexaose + Phosphate <=> D-Glucose 1-phosphate + Maltopentaose  (cytosol)
   Genes: EcolC_0296
   Rhea 29683, 29684; MetaNetX MNXR101633

40. Maltodextrin phosphorylase (maltopentaose), EC 2.4.1.1
   Maltopentaose + Phosphate <=> D-Glucose 1-phosphate + Maltotetraose  (cytosol)
   Genes: EcolC_0296
   Rhea 29650, 29647; MetaNetX MNXR101632

41. Maltodextrin phosphorylase (maltoheptaose), EC 2.4.1.1
   Maltoheptaose + Phosphate <=> D-Glucose 1-phosphate + Maltohexaose  (cytosol)
   Genes: EcolC_0296
   MetaNetX MNXR101634

42. Phosphoglucomutase, EC 5.4.2.2, 5.4.2.8, 5.4.2.5
   D-Glucose 1-phosphate <=> D-Glucose 6-phosphate  (cytosol)
   Genes: EcolC_1017 or EcolC_2968
   KEGG R08639; MetaNetX MNXR102548

43. Fructoselysine phosphate deglycase
   Fructoselysine Phosphate + H2O <=> D-Glucose 6-phosphate + L-Lysine  (cytosol)
   Genes: EcolC_0341
   MetaNetX MNXR99653

44. Alpha,alpha-trehalose-phosphate synthase (UDP-forming), EC 2.4.1.15
   D-Glucose 6-phosphate + UDPglucose => H+ + Alpha,alpha'-Trehalose 6-phosphate + UDP  (cytosol)
   Genes: EcolC_1738
   Rhea 18890, 18891; KEGG R00836, R06043; MetaNetX MNXR143415

45. Trehalose-6-phosphate hydrolase, EC 3.2.1.93, 3.2.1.122
   H2O + Alpha,alpha'-Trehalose 6-phosphate => D-Glucose 6-phosphate + D-Glucose  (cytosol)
   Genes: EcolC_3772
   Rhea 23009, 23010; KEGG R06113, R00837; MetaNetX MNXR104925

46. Trehalose-phosphatase, EC 3.1.3.12
   H2O + Alpha,alpha'-Trehalose 6-phosphate => Phosphate + Trehalose  (cytosol)
   Genes: EcolC_1737
   Rhea 23420, 23423; KEGG R02778, R06228; MetaNetX MNXR104926

47. Alpha,alpha-trehalase, EC 3.2.1.28
   H2O + Trehalose => 2 D-Glucose  (cytosol)
   Genes: EcolC_0198
   Rhea 20868, 20869; KEGG R00010, R06103; MetaNetX MNXR95163

48. UDPglucose--hexose-1-phosphate uridylyltransferase, EC 2.7.7.12
   Alpha-D-Galactose 1-phosphate + UDPglucose <=> D-Glucose 1-phosphate + UDPgalactose  (cytosol)
   Genes: EcolC_2904
   Rhea 13989, 13991; KEGG R00955; MetaNetX MNXR143436

49. UDPglucose 4-epimerase, EC 5.1.3.2
   UDPglucose <=> UDPgalactose  (cytosol)
   Genes: EcolC_2903
   Rhea 22170, 22168; KEGG R00291; MetaNetX MNXR143428

50. Amylomaltase (maltotetraose), EC 2.4.1.25
   Maltose + Maltotetraose => D-Glucose + Maltopentaose  (cytosol)
   Genes: EcolC_0297
   MetaNetX MNXR95801

51. Maltodextrin glucosidase (maltopentaose), EC 3.2.1.20, 3.2.1.74
   H2O + Maltopentaose => D-Glucose + Maltotetraose  (cytosol)
   Genes: EcolC_3230
   MetaNetX MNXR101621

52. Maltodextrin glucosidase (maltotetraose)
   H2O + Maltotetraose => D-Glucose + Maltotriose  (cytosol)
   Genes: EcolC_3230
   MetaNetX MNXR101620

53. Amylomaltase (maltotriose), EC 2.4.1.25
   Maltose + Maltotriose => D-Glucose + Maltotetraose  (cytosol)
   Genes: EcolC_0297
   MetaNetX MNXR95800

54. Maltodextrin glucosidase (maltotriose), EC 3.2.1.20
   H2O + Maltotriose => D-Glucose + Maltose  (cytosol)
   Genes: EcolC_3230
   MetaNetX MNXR101619

55. Maltose O-acetyltransferase, EC 2.3.1.79
   Acetyl-CoA + Maltose <=> Acetyl-maltose + CoA  (cytosol)
   Genes: EcolC_3157
   KEGG R01556, R06251; MetaNetX MNXR101351

56. Alpha-amylase (periplasm)
   1,4-alpha-D-glucan => Maltohexaose  (periplasm)
   Genes: EcolC_0143
   MetaNetX MNXR95153

57. Arbutin 6-phosphate glucohydrolase, EC 3.2.1.86
   Arbutin 6-phosphate + H2O => D-Glucose 6-phosphate + Hydroquinone  (cytosol)
   Genes: EcolC_0808
   MetaNetX MNXR95165

58. Arabinose-5-phosphate isomerase, EC 5.3.1.13
   D-Ribulose 5-phosphate <=> D-Arabinose 5-phosphate  (cytosol)
   Genes: EcolC_0503 or EcolC_1004
   Rhea 23105, 23107; KEGG R01530; MetaNetX MNXR95132

59. 3-hydroxycinnamate hydroxylase, EC 1.14.13.127
   3-hydroxycinnamic acid + H+ + NADH + O2 => 2,3-dihydroxicinnamic acid + H2O + NAD+  (cytosol)
   Genes: EcolC_3278
   Rhea 27849, 27847; KEGG R06787; MetaNetX MNXR94893

60. 2,3-dihydroxycinnamate 1,2-dioxygenase, EC 1.13.11.16
   2,3-dihydroxicinnamic acid + O2 => H+ + 2-hydroxy-6-ketononatrienedioate  (cytosol)
   Genes: EcolC_3277
   KEGG R06788; MetaNetX MNXR97379

61. 2-hydroxy-6-ketononotrienedioate hydrolase, EC 3.7.1.14
   H2O + 2-hydroxy-6-ketononatrienedioate => Fumarate + H+ + 2-Oxopent-4-enoate  (cytosol)
   Genes: EcolC_3276
   MetaNetX MNXR138519

62. Adenosine hydrolase, EC 3.2.2.8, 3.2.2.7, 3.2.2.1
   Adenosine + H2O => Adenine + D-Ribose  (cytosol)
   Genes: rihC
   Rhea 18672, 18671; KEGG R01245; MetaNetX MNXR95459

63. Ribokinase, EC 2.7.1.15
   ATP + D-Ribose => ADP + H+ + Alpha-D-Ribose 5-phosphate  (cytosol)
   Genes: EcolC_4242
   MetaNetX MNXR103431

64. Phosphopentomutase, EC 5.4.2.7, 5.4.2.2
   Alpha-D-Ribose 1-phosphate <=> Alpha-D-Ribose 5-phosphate  (cytosol)
   Genes: EcolC_0333 or EcolC_3673
   MetaNetX MNXR103115

65. Ribose 5-phosphate phosphatase
   H2O + Alpha-D-Ribose 5-phosphate => Phosphate + D-Ribose  (cytosol)
   Genes: EcolC_2822
   MetaNetX MNXR103410

66. Alcohol dehydrogenase (glycerol), EC 1.1.1.72, 1.1.1.21
   D-Glyceraldehyde + H+ + NADH <=> Glycerol + NAD+  (cytosol)
   Genes: EcolC_3269
   Rhea 30029, 30027; KEGG R01036; MetaNetX MNXR95709

67. Glycerol kinase, EC 2.7.1.30
   ATP + Glycerol => ADP + Glycerol 3-phosphate + H+  (cytosol)
   Genes: EcolC_4092
   Rhea 21644, 21645; KEGG R00847; MetaNetX MNXR100348

68. Glycerol-3-phosphatase, EC 3.1.3.2, 3.1.3.21
   Glycerol 3-phosphate + H2O => Glycerol + Phosphate  (cytosol)
   Genes: EcolC_2822
   KEGG R00841; MetaNetX MNXR99894

69. Glycerol dehydrogenase, EC 1.1.1.6
   Glycerol + NAD+ => Dihydroxyacetone + H+ + NADH  (cytosol)
   Genes: EcolC_4070
   Rhea 13770, 13772; KEGG R01034; MetaNetX MNXR100326

70. Dihydroxyacetone phosphotransferase, EC 2.7.1.121
   Dihydroxyacetone + Phosphoenolpyruvate => Dihydroxyacetone phosphate + Pyruvate  (cytosol)
   Genes: EcolC_2426 and EcolC_2427 and EcolC_2428 and EcolC_1263 and EcolC_1262
   Rhea 18383, 18382; KEGG R01012; MetaNetX MNXR97364

71. Aldehyde dehydrogenase (phenylacetaldehyde, NAD), EC 1.2.1.5, 1.2.1.39
   H2O + NAD+ + Phenylacetaldehyde <=> 2 H+ + NADH + Phenylacetic acid  (cytosol)
   Genes: EcolC_2270
   Rhea 21392, 21395; KEGG R02536; MetaNetX MNXR95743

72. Phenylacetate-CoA ligase, EC 6.2.1.30
   ATP + CoA + Phenylacetic acid => AMP + Phenylacetyl-CoA + Diphosphate  (cytosol)
   Genes: EcolC_2257
   Rhea 20959, 20958; KEGG R02539; MetaNetX MNXR102315

73. Ring 1,2-phenylacetyl-CoA epoxidase (NADPH)
   H+ + NADPH + O2 + Phenylacetyl-CoA => H2O + NADP+ + Ring 1,2-epoxyphenylacetyl-CoA  (cytosol)
   Genes: EcolC_2267 and EcolC_2266 and EcolC_2265 and EcolC_2264 and EcolC_2263
   MetaNetX MNXR102314

74. Ring 1,2-epoxyphenylacetyl-CoA isomerase (oxepin-CoA forming)
   Ring 1,2-epoxyphenylacetyl-CoA <=> 2-oxepin-2(3H)-ylideneacetyl-CoA  (cytosol)
   Genes: EcolC_2261
   MetaNetX MNXR103993

75. Oxepin-CoA hydrolase/ 3-oxo-5,6-dehydrosuberyl-CoA semialdehyde dehydrogenase (NADP+)
   2-oxepin-2(3H)-ylideneacetyl-CoA + 2 H2O + NADP+ => 3-oxo-5,6-dehydrosuberyl-CoA + 2 H+ + NADPH  (cytosol)
   Genes: EcolC_2268
   Rhea 34875, 34876; MetaNetX MNXR102240

76. 3-oxo-5,6-dehydrosuberyl-CoA thiolase, EC 2.3.1.223
   3-oxo-5,6-dehydrosuberyl-CoA + CoA => 2,3-dehydroadipyl-CoA + Acetyl-CoA  (cytosol)
   Genes: EcolC_2261 and EcolC_2258
   Rhea 34441, 34440; MetaNetX MNXR102241

77. 2,3-dehydroadipyl-CoA hydratase, EC 4.2.1.17
   2,3-dehydroadipyl-CoA + H2O <=> (3S)-3-Hydroxyadipyl-CoA  (cytosol)
   Genes: EcolC_2262
   Rhea 34864, 34866; MetaNetX MNXR97357

78. 3-hydroxyadipyl-CoA dehydrogenase (NAD+), EC 1.1.1.35, 1.1.1.157
   (3S)-3-Hydroxyadipyl-CoA + NAD+ <=> H+ + NADH + 3-Oxoadipyl-CoA  (cytosol)
   Genes: EcolC_2260
   Rhea 34851, 34852; KEGG R06941; MetaNetX MNXR100555

79. 3-oxoadipyl-CoA thiolase, EC 2.3.1.16, 2.3.1.174
   CoA + 3-Oxoadipyl-CoA => Acetyl-CoA + Succinyl-CoA  (cytosol)
   Genes: EcolC_2258
   Rhea 19482, 19483; KEGG R00829; MetaNetX MNXR94967

80. Acetyl-CoA:acetoacetyl-CoA transferase, EC 2.8.3.9, 2.8.3.8
   Acetoacetate + Acetyl-CoA => Acetoacetyl-CoA + Acetate  (cytosol)
   Genes: EcolC_1429 and EcolC_1428
   Rhea 27809, 27807; KEGG R01359; MetaNetX MNXR95193

81. Acetyl-CoA:butyrate-CoA transferase, EC 2.8.3.8
   Acetyl-CoA + Butyrate (n-C4:0) => Acetate + Butanoyl-CoA  (cytosol)
   Genes: EcolC_1429 and EcolC_1428
   MetaNetX MNXR96217

82. Acetyl-CoA:hexanoate-CoA transferase, EC 2.8.3.8
   Acetyl-CoA + Hexanoate (n-C6:0) => Acetate + Hexanoyl-CoA (n-C6:0CoA)  (cytosol)
   Genes: EcolC_1429 and EcolC_1428
   MetaNetX MNXR100751

83. Aldehyde dehydrogenase (propanal, NADP)
   H2O + NADP+ + Propanal => 2 H+ + NADPH + Propionate (n-C3:0)  (cytosol)
   Genes: EcolC_0125
   MetaNetX MNXR95754

84. Aldehyde dehydrogenase (butanal, NAD)
   Butanal + H2O + NAD+ => Butyrate (n-C4:0) + 2 H+ + NADH  (cytosol)
   MetaNetX MNXR95755

85. Allose kinase, EC 2.7.1.55
   D-Allose + ATP => ADP + D-Allose 6-phosphate + H+  (cytosol)
   Genes: EcolC_3942
   KEGG R03576; MetaNetX MNXR95765

86. Allose 6-phosphate isomerase, EC 5.3.1.6
   D-Allose 6-phosphate <=> Allulose 6-phosphate  (cytosol)
   Genes: EcolC_3936
   Rhea 28430, 28433; KEGG R09030; MetaNetX MNXR95766

87. Allantoate amidohydrolase, EC 3.5.3.9
   Allantoate + 2 H2O + 2 H+ => CO2 + 2 Ammonium + (-)-Ureidoglycolate  (cytosol)
   Genes: allC
   Rhea 32279, 32281; MetaNetX MNXR95768

88. Ureidoglycolate dehydrogenase, EC 1.1.1.154, 1.1.1.350
   NAD+ + (-)-Ureidoglycolate => H+ + NADH + Oxalureate  (cytosol)
   Genes: EcolC_3105
   Rhea 15330, 15331; KEGG R02935; MetaNetX MNXR105152

89. Altronate hydrolase, EC 4.2.1.7
   D-Altronate => 2-Dehydro-3-deoxy-D-gluconate + H2O  (cytosol)
   Genes: EcolC_0609
   Rhea 15959, 15960; KEGG R01540; MetaNetX MNXR138045

90. 2-dehydro-3-deoxygluconokinase, EC 2.7.1.45, 2.7.1.178
   2-Dehydro-3-deoxy-D-gluconate + ATP => 2-Dehydro-3-deoxy-D-gluconate 6-phosphate + ADP + H+  (cytosol)
   Genes: EcolC_0191
   Rhea 14799, 14797; KEGG R01541; MetaNetX MNXR138209

91. L-ascorbate 6-phosphate lactonase, EC 3.1.1.-
   L-ascorbate-6-phosphate + H2O => 3-keto-L-gulonate-6-phosphate + H+  (cytosol)
   Genes: EcolC_3821
   Rhea 28803, 28804; KEGG R07677; MetaNetX MNXR138067

92. 3-keto-L-gulonate 6-phosphate decarboxylase, EC 4.1.1.85
   3-keto-L-gulonate-6-phosphate + H+ => CO2 + L-Xylulose 5-phosphate  (cytosol)
   Genes: EcolC_3817 or EcolC_0133
   Rhea 14353, 14356; KEGG R07125; MetaNetX MNXR100935

93. L-xylulose 5-phosphate 3-epimerase, EC 5.-.-.-, 5.1.3.22
   L-Xylulose 5-phosphate => L-Ribulose 5-phosphate  (cytosol)
   Genes: EcolC_3816
   Rhea 18498, 18500; KEGG R03244; MetaNetX MNXR105224

94. L-ribulose-phosphate 4-epimerase, EC 5.1.3.4
   L-Ribulose 5-phosphate <=> D-Xylulose 5-phosphate  (cytosol)
   Genes: EcolC_3815 or EcolC_0131 or EcolC_3596
   Rhea 22370, 22371; KEGG R05850; MetaNetX MNXR103434

95. L-arabinose isomerase, EC 5.3.1.4, 5.3.1.5
   L-Arabinose <=> L-Ribulose  (cytosol)
   Genes: EcolC_3595
   MetaNetX MNXR95922

96. L-ribulokinase (L-ribulose), EC 2.7.1.16
   ATP + L-Ribulose => ADP + H+ + L-Ribulose 5-phosphate  (cytosol)
   Genes: EcolC_3594
   Rhea 22075, 22072; KEGG R02439; MetaNetX MNXR103433

97. Cinnamate dioxygenase, EC 1.14.12.19
   Trans-Cinnamate + H+ + NADH + O2 => Cis-3-(3-carboxyethenyl)-3,5-cyclohexadiene-1,2-diol + NAD+  (cytosol)
   Genes: EcolC_1139 and EcolC_1138 and EcolC_1137 and EcolC_1135
   Rhea 25060, 25058; KEGG R06783; MetaNetX MNXR96722

98. 2,3-dihydroxycinnamate dehydrogenase, EC 1.3.1.87
   Cis-3-(3-carboxyethenyl)-3,5-cyclohexadiene-1,2-diol + NAD+ => 2,3-dihydroxicinnamic acid + H+ + NADH  (cytosol)
   Genes: EcolC_1136
   Rhea 25068, 25067; KEGG R06785; MetaNetX MNXR97378

99. N-acetylmuramate 6-phosphate hydrolase, EC 4.2.1.126
   N-acetylmuramate 6-phosphate + H2O => N-Acetyl-D-glucosamine 6-phosphate + D-Lactate  (cytosol)
   Genes: EcolC_1251
   Rhea 26411, 26410; KEGG R08555; MetaNetX MNXR95273

100. N-acetylglucosamine-6-phosphate deacetylase, EC 3.5.1.25
   N-Acetyl-D-glucosamine 6-phosphate + H2O => Acetate + D-Glucosamine 6-phosphate  (cytosol)
   Genes: EcolC_2979
   Rhea 22936, 22938; KEGG R02059; MetaNetX MNXR95528

101. Glucosamine-6-phosphate deaminase, EC 3.5.99.6
   D-Glucosamine 6-phosphate + H2O => D-Fructose 6-phosphate + Ammonium  (cytosol)
   Genes: EcolC_2978
   KEGG R00765; MetaNetX MNXR99905

102. N-acetylmannosamine 6-phosphate epimerase, EC 5.1.3.9
   N-Acetyl-D-mannosamine 6-phosphate <=> N-Acetyl-D-glucosamine 6-phosphate  (cytosol)
   Genes: EcolC_0483
   Rhea 25259, 25257; KEGG R02087; MetaNetX MNXR95804

103. Cytidine hydrolase, EC 3.2.2.3, 3.2.2.8
   Cytidine + H2O => Cytosine + D-Ribose  (cytosol)
   Genes: EcolC_1486 or EcolC_2994 or rihC
   Rhea 27958, 27959; KEGG R02137; MetaNetX MNXR97040

104. N-Acetylneuraminate lyase, EC 4.1.3.3
   N-Acetylneuraminate => N-Acetyl-D-mannosamine + Pyruvate  (cytosol)
   Genes: EcolC_0481
   Rhea 23297, 23298; KEGG R01811; MetaNetX MNXR95296

105. N-acetyl-D-mannosamine kinase, EC 2.7.1.60
   N-Acetyl-D-mannosamine + ATP => N-Acetyl-D-mannosamine 6-phosphate + ADP + H+  (cytosol)
   Genes: EcolC_0484
   Rhea 25253, 25256; KEGG R02705; MetaNetX MNXR95805

106. 2,3-diaminopropionate amonnia lyase, EC 4.3.1.15
   2,3-diaminopropionate + H2O => 2 Ammonium + Pyruvate  (cytosol)
   Genes: EcolC_0837
   Rhea 22085, 22087; KEGG R00195; MetaNetX MNXR97138

107. Diacetylchitobiose-6-phosphate hydrolase
   Diacetylchitobiose-6-phosphate + H2O => N-Acetyl-D-glucosamine 6-phosphate + N-Acetyl-D-glucosamine  (cytosol)
   Genes: EcolC_1898
   MetaNetX MNXR96671

108. 2,3 dioxo-L-gulonate reductase, EC 1.1.1.130
   2,3-Dioxo-L-gulonate + H+ + NADH => 3-Dehydro-L-gulonate + NAD+  (cytosol)
   Genes: EcolC_0139
   Rhea 21927, 21925; KEGG R02637; MetaNetX MNXR97688

109. 3-keto-L-gulonate kinase, EC 2.7.1.53
   3-Dehydro-L-gulonate + ATP => 3-keto-L-gulonate-6-phosphate + ADP + H+  (cytosol)
   Genes: EcolC_0134
   Rhea 28222, 28223; KEGG R07127; MetaNetX MNXR94909

110. D(-)-tartrate dehydratase, EC 4.2.1.81
   D-tartrate => H2O + Oxaloacetate  (cytosol)
   Genes: EcolC_2018
   Rhea 18289, 18291; KEGG R00340; MetaNetX MNXR97802

111. L-fucose isomerase, EC 5.3.1.3
   L-Fucose <=> L-fuculose  (cytosol)
   Genes: EcolC_0910
   MetaNetX MNXR99468

112. L-fuculokinase, EC 2.7.1.51
   ATP + L-fuculose => ADP + L-Fuculose 1-phosphate + H+  (cytosol)
   Genes: EcolC_0909
   Rhea 12376, 12378; KEGG R03241; MetaNetX MNXR99469

113. Fructose-1-phosphate kinase, EC 2.7.1.56
   ATP + D-Fructose 1-phosphate => ADP + D-Fructose 1,6-bisphosphate + H+  (cytosol)
   Genes: EcolC_1480
   Rhea 14216, 14213; MetaNetX MNXR99652

114. Fructoselysine 3-epimerase
   Psicoselysine <=> Fructoselysine  (cytosol)
   Genes: EcolC_0340
   Rhea 28391, 28390; MetaNetX MNXR99654

115. Fructoselysine Kinase
   ATP + Fructoselysine => ADP + Fructoselysine Phosphate + H+  (cytosol)
   Genes: EcolC_0339
   MetaNetX MNXR99655

116. Glycerol-2-phosphate phosphatase, EC 3.1.3.19
   Glycerol 2-phosphate + H2O => Glycerol + Phosphate  (cytosol)
   Genes: EcolC_1144
   Rhea 13106, 13108; KEGG R01043; MetaNetX MNXR99852

117. Aldose-1-epimerase, EC 5.1.3.3
   Beta D-Galactose => D-Galactose  (periplasm)
   Genes: EcolC_2906
   Rhea 28677, 28675; MetaNetX MNXR99987

118. A-galactosidase (melibiose), EC 3.2.1.22
   H2O + Melibiose => D-Galactose + D-Glucose  (cytosol)
   Genes: EcolC_3908
   MetaNetX MNXR138470

119. Galactokinase, EC 2.7.1.6
   ATP + D-Galactose <=> ADP + Alpha-D-Galactose 1-phosphate + H+  (cytosol)
   Genes: EcolC_1596 or EcolC_2905
   Rhea 13556, 13554; KEGG R01092; MetaNetX MNXR99985

120. Glycerol 2-phosphate phosphatase (periplasmic), EC 3.1.3.19
   Glycerol 2-phosphate + H2O => Glycerol + Phosphate  (periplasm)
   Genes: EcolC_3972
   Rhea 13106, 13108; KEGG R01043; MetaNetX MNXR99852

121. Galactarate dehydratase, EC 4.2.1.42
   D-Galactarate => 5-Dehydro-4-deoxy-D-glucarate + H2O  (cytosol)
   Genes: EcolC_0572
   Rhea 16008, 16006; KEGG R05608; MetaNetX MNXR99955

122. 5-dehydro-4-deoxyglucarate aldolase, EC 4.1.2.20
   5-Dehydro-4-deoxy-D-glucarate => 2-Hydroxy-3-oxopropanoate + Pyruvate  (cytosol)
   Genes: EcolC_0574
   Rhea 27727, 27726; KEGG R02754; MetaNetX MNXR100219

123. Hydroxypyruvate isomerase, EC 5.3.1.22
   Hydroxypyruvate <=> 2-Hydroxy-3-oxopropanoate  (cytosol)
   Genes: EcolC_3114
   Rhea 11955, 11954; KEGG R01394; MetaNetX MNXR100692

124. Tartronate semialdehyde reductase, EC 1.1.1.60
   2-Hydroxy-3-oxopropanoate + H+ + NADH <=> (R)-Glycerate + NAD+  (cytosol)
   Genes: EcolC_3113 or EcolC_0575
   Rhea 18846, 18845; KEGG R01745; MetaNetX MNXR100682

125. L-galactonate oxidoreductase, EC 1.1.1.
   L-Galactonate + NAD+ => H+ + NADH + D-Tagaturonate  (cytosol)
   Genes: EcolC_3697
   Rhea 30184, 30186; MetaNetX MNXR99956

126. Glucuronate isomerase (D-galacturonate), EC 5.3.1.12
   D-Galacturonate <=> D-Tagaturonate  (cytosol)
   Genes: EcolC_0608
   KEGG R01983; MetaNetX MNXR100469

127. Tagaturonate reductase, EC 1.1.1.58
   D-Altronate + NAD+ <=> H+ + NADH + D-Tagaturonate  (cytosol)
   Genes: EcolC_2137
   Rhea 17816, 17814; KEGG R02555; MetaNetX MNXR104710

128. Galactonate dehydratase, EC 4.2.1.140, 4.2.1.6
   D-Galactonate => 2-Dehydro-3-deoxy-D-galactonate + H2O  (cytosol)
   Genes: EcolC_0011
   Rhea 18651, 18652; KEGG R03033; MetaNetX MNXR99957

129. 2-dehydro-3-deoxygalactonokinase, EC 2.7.1.58, 2.7.1.178
   2-Dehydro-3-deoxy-D-galactonate + ATP => 2-Dehydro-3-deoxy-D-galactonate 6-phosphate + ADP + H+  (cytosol)
   Genes: EcolC_0009
   Rhea 16527, 16525; KEGG R03387; MetaNetX MNXR97213

130. Dihydropteridine reductase, EC 1.5.1.34
   6,7-Dihydropteridine + 3 H+ + NADPH => NADP+ + 5,6,7,8-tetrahydropteridine  (cytosol)
   Genes: EcolC_3068
   Rhea 17867, 17866; KEGG R07355; MetaNetX MNXR97443 Closed in the default model.

131. Dihydropteridine reductase (NADH), EC 1.5.1.34
   6,7-Dihydropteridine + 3 H+ + NADH => NAD+ + 5,6,7,8-tetrahydropteridine  (cytosol)
   Genes: EcolC_3068
   Rhea 17871, 17869; KEGG R07354; MetaNetX MNXR97444 Closed in the default model.

132. Glucarate dehydratase, EC 4.2.1.40
   D-Glucarate => 5-Dehydro-4-deoxy-D-glucarate + H2O  (cytosol)
   Genes: EcolC_0924 or EcolC_0925
   Rhea 14574, 14576; KEGG R02752; MetaNetX MNXR100220

133. Galactitol-1-phosphate dehydrogenase, EC 1.1.1.251
   Galactitol 1-phosphate + NAD+ <=> H+ + NADH + D-Tagatose 6-phosphate  (cytosol)
   Genes: EcolC_1556
   KEGG R05571; MetaNetX MNXR100275

134. Phosphofructokinase, EC 2.7.1.11, 2.7.1.144, 2.7.1.56
   ATP + D-Tagatose 6-phosphate => ADP + H+ + D-Tagatose 1,6-biphosphate  (cytosol)
   Genes: EcolC_4102
   Rhea 12420, 12421; KEGG R03236; MetaNetX MNXR102509

135. 2,5-diketo-D-gluconate reductase
   2,5-diketo-D-gluconate + H+ + NADPH => 2-Dehydro-L-gulonate + NADP+  (cytosol)
   Genes: EcolC_3458 or EcolC_0684
   MetaNetX MNXR97489

136. 2-Dehydro-L-gulonate reductase to gluconate (NADH)
   2-Dehydro-L-gulonate + H+ + NADH => D-Gluconate + NAD+  (cytosol)
   Genes: EcolC_0163
   MetaNetX MNXR94785

137. Gluconokinase, EC 2.7.1.12
   ATP + D-Gluconate => 6-Phospho-D-gluconate + ADP + H+  (cytosol)
   Genes: EcolC_0276
   Rhea 19434, 19436; KEGG R01737; MetaNetX MNXR100390

138. 2-Dehydro-L-gulonate reductase to gluconate (NADPH)
   2-Dehydro-L-gulonate + H+ + NADPH => D-Gluconate + NADP+  (cytosol)
   Genes: EcolC_0163
   MetaNetX MNXR94786

139. 2-dehydro-L-gulonate reductase (NADH)
   2-Dehydro-L-gulonate + H+ + NADH => L-Idonate + NAD+  (cytosol)
   Genes: EcolC_0163
   MetaNetX MNXR94787

140. 2-dehydro-L-gulonate reductase (NADPH)
   2-Dehydro-L-gulonate + H+ + NADPH => L-Idonate + NADP+  (cytosol)
   Genes: EcolC_0163
   MetaNetX MNXR94788

141. 2,5-diketo-D-gluconate reductase (NADH)
   2,5-diketo-D-gluconate + H+ + NADH => 5-Dehydro-D-gluconate + NAD+  (cytosol)
   Genes: EcolC_0163
   Rhea 30103, 30105; MetaNetX MNXR97490

142. 2,5-diketo-D-gluconate reductase (NADPH), EC 1.1.1.215
   2,5-diketo-D-gluconate + H+ + NADPH => 5-Dehydro-D-gluconate + NADP+  (cytosol)
   Genes: EcolC_0163
   Rhea 27637, 27635; KEGG R08879; MetaNetX MNXR97491

143. Glucuronate isomerase (D-glucuronate), EC 5.3.1.12
   D-Glucuronate <=> D-Fructuronate  (cytosol)
   Genes: EcolC_0608
   Rhea 13051, 13050; KEGG R01482; MetaNetX MNXR100468

144. Mannonate oxidoreductase, EC 1.1.1.57
   D-Mannonate + NAD+ <=> D-Fructuronate + H+ + NADH  (cytosol)
   Genes: EcolC_3741
   Rhea 15729, 15732; KEGG R02454; MetaNetX MNXR101389

145. Hydroxypyruvate reductase (NADH), EC 1.1.1.26, 1.1.1.29, 1.1.1.81
   H+ + Hydroxypyruvate + NADH => (R)-Glycerate + NAD+  (cytosol)
   Genes: EcolC_2566 or EcolC_0163
   Rhea 17906, 17907; KEGG R01388; MetaNetX MNXR100325

146. Hydroxypyruvate reductase (NADPH), EC 1.1.1.79, 1.1.1.81
   H+ + Hydroxypyruvate + NADPH => (R)-Glycerate + NADP+  (cytosol)
   Genes: EcolC_2566 or EcolC_0163
   Rhea 18660, 18659; KEGG R01392; MetaNetX MNXR100336

147. Lyxose isomerase, EC 5.3.1.-
   L-Lyxose => L-Xylulose  (cytosol)
   Genes: EcolC_4114
   KEGG R01906; MetaNetX MNXR138561

148. L-xylulokinase, EC 2.7.1.53
   ATP + L-Xylulose => ADP + H+ + L-Xylulose 5-phosphate  (cytosol)
   Genes: EcolC_3594 or EcolC_0134
   Rhea 18871, 18872; KEGG R01901; MetaNetX MNXR138925

149. Malate decarboxylating oxidoreductase (decarboxylating), EC 1.1.1.83
   D-Malate + NAD+ => CO2 + NADH + Pyruvate  (cytosol)
   Genes: EcolC_1833
   Rhea 18366, 18365; KEGG R00215; MetaNetX MNXR101339

150. 2-O-alpha-mannosyl-6-phosphate-D-glycerate hydrolase, EC 3.2.1.170
   H2O + 2(alpha-D-Mannosyl-6-phosphate)-D-glycerate => (R)-Glycerate + D-Mannose 6-phosphate  (cytosol)
   Genes: EcolC_2924
   KEGG R09645; MetaNetX MNXR101397

151. Mannose 6-phosphate phosphatase
   H2O + D-Mannose 6-phosphate => D-Mannose + Phosphate  (cytosol)
   Genes: EcolC_2822
   Rhea 28556, 28557; MetaNetX MNXR101671

152. Hexokinase (D-mannose:ATP), EC 2.7.1.1, 2.7.1.7
   ATP + D-Mannose => ADP + H+ + D-Mannose 6-phosphate  (cytosol)
   Rhea 11028, 11030; KEGG R01326; MetaNetX MNXR95795

153. Phosphomannomutase, EC 5.4.2.8
   D-Mannose 1-phosphate <=> D-Mannose 6-phosphate  (cytosol)
   Genes: EcolC_1593
   Rhea 11141, 11143; KEGG R01818; MetaNetX MNXR101729

154. D-mannonate hydrolyase, EC 4.2.1.8
   D-Mannonate => 2-Dehydro-3-deoxy-D-gluconate + H2O  (cytosol)
   Genes: EcolC_3742
   Rhea 20098, 20097; KEGG R05606; MetaNetX MNXR138624

155. 2-Oxobutanoate formate lyase, EC 2.3.1.54
   2-Oxobutanoate + CoA => Formate + Propanoyl-CoA  (cytosol)
   Genes: ((EcolC_2694 and EcolC_2693) and EcolC_1098) or (EcolC_2694 and EcolC_2693) or (EcolC_2694 and EcolC_0584)
   Rhea 28055, 28056; KEGG R06987; MetaNetX MNXR102135

156. Formyl-CoA Transferase, EC 2.8.3.16
   Formyl-CoA(4-) + Oxalate <=> Formate + Oxalyl-CoA  (cytosol)
   Genes: EcolC_1295
   Rhea 16546, 16545; KEGG R07290; MetaNetX MNXR99616

157. Oxalyl-CoA decarboxylase, EC 4.1.1.8
   H+ + Oxalyl-CoA => CO2 + Formyl-CoA(4-)  (cytosol)
   Genes: EcolC_1296
   Rhea 19335, 19336; KEGG R01908; MetaNetX MNXR102239

158. B-galactosidase, EC 3.2.1.23, 3.2.1.108
   H2O + Lactose => D-Galactose + D-Glucose  (cytosol)
   Genes: EcolC_3281
   Rhea 10077, 10078; KEGG R06114, R01100; MetaNetX MNXR101000

159. B-galactosidase, EC 3.2.1.23, 3.2.1.108
   H2O + Lactose => D-Galactose + D-Glucose  (periplasm)
   Genes: EcolC_1515
   Rhea 10077, 10078; KEGG R06114, R01100; MetaNetX MNXR101000

160. Phosphoglycolate phosphatase, EC 3.1.3.18
   2-Phosphoglycolate + H2O => Glycolate + Phosphate  (cytosol)
   Genes: EcolC_0328
   Rhea 14369, 14371; KEGG R01334; MetaNetX MNXR102543

161. Glycolate oxidase
   Glycolate + Ubiquinone-8 => Glyoxylate + Ubiquinol-8  (cytosol)
   Genes: EcolC_0721 and EcolC_0723 and EcolC_0722
   MetaNetX MNXR100339

162. Glycolate oxidase
   Glycolate + Menaquinone 8 => Glyoxylate + Menaquinol 8  (cytosol)
   Genes: EcolC_0721 and EcolC_0723 and EcolC_0722
   MetaNetX MNXR100340

163. Glycolate oxidase
   2-Demethylmenaquinone 8 + Glycolate => 2-Demethylmenaquinol 8 + Glyoxylate  (cytosol)
   Genes: EcolC_0721 and EcolC_0723 and EcolC_0722
   MetaNetX MNXR100341

164. Phytase (periplasm)
   6 H2O + Myo-Inositol hexakisphosphate => Myo-Inositol + 6 Phosphate  (periplasm)
   Genes: EcolC_2616
   MetaNetX MNXR102659

165. Phosphopentomutase 2 (deoxyribose), EC 5.4.2.7
   2-Deoxy-D-ribose 1-phosphate <=> 2-Deoxy-D-ribose 5-phosphate  (cytosol)
   Genes: EcolC_3673
   Rhea 25208, 27660; KEGG R02749; MetaNetX MNXR103116

166. Deoxyribose-phosphate aldolase, EC 4.1.2.4
   2-Deoxy-D-ribose 5-phosphate => Acetaldehyde + Glyceraldehyde 3-phosphate  (cytosol)
   Genes: EcolC_3675
   Rhea 12823, 12822; KEGG R01066; MetaNetX MNXR97787

167. Phenylpropanoate Dioxygenase, EC 1.14.12.19
   H+ + NADH + O2 + Phenylpropanoate => Cis-3-(3-carboxyethyl)-3,5-cyclohexadiene-1,2-diol + NAD+  (cytosol)
   Genes: EcolC_1139 and EcolC_1138 and EcolC_1137 and EcolC_1135
   Rhea 20359, 20357; MetaNetX MNXR103134

168. 2,3-dihydroxyphenylpropionate dehydrogenase, EC 1.3.1.87
   Cis-3-(3-carboxyethyl)-3,5-cyclohexadiene-1,2-diol + NAD+ => 3-(2,3-Dihydroxyphenyl)propanoate + H+ + NADH  (cytosol)
   Genes: EcolC_1136
   Rhea 25065, 25062; MetaNetX MNXR97434

169. L-rhamnose isomerase, EC 5.3.1.14
   L-Rhamnose <=> L-Rhamnulose  (cytosol)
   Genes: EcolC_4114
   Rhea 23161, 23163; KEGG R02437; MetaNetX MNXR104038

170. Rhamnulokinase, EC 2.7.1.5
   ATP + L-Rhamnulose => ADP + H+ + L-Rhamnulose 1-phosphate  (cytosol)
   Genes: EcolC_4113
   Rhea 20119, 20117; KEGG R03014; MetaNetX MNXR104039

171. Ribose 1-phosphokinase
   ATP + Alpha-D-Ribose 1-phosphate => ADP + H+ + D-Ribose 1,5-bisphosphate  (cytosol)
   Rhea 29776, 29775; MetaNetX MNXR103408

172. Ribose-1,5-bisphosphokinase, EC 2.7.4.23
   ATP + D-Ribose 1,5-bisphosphate => ADP + 5-Phospho-alpha-D-ribose 1-diphosphate  (cytosol)
   Genes: EcolC_3932
   Rhea 20110, 20111; KEGG R06836; MetaNetX MNXR103407

173. Ribose 5-phosphate phosphatase
   H2O + Alpha-D-Ribose 5-phosphate => Phosphate + D-Ribose  (periplasm)
   Genes: EcolC_3972
   MetaNetX MNXR103410

174. L(+)-tartrate dehydratase, EC 4.2.1.32
   L-tartrate => H2O + Oxaloacetate  (cytosol)
   Genes: EcolC_0638 and EcolC_0637
   Rhea 15413, 15416; KEGG R00339; MetaNetX MNXR104718

175. Taurine dioxygenase, EC 1.14.11.17
   2-Oxoglutarate + O2 + Taurine => Aminoacetaldehyde + CO2 + H+ + Sulfite + Succinate  (cytosol)
   Genes: EcolC_3260
   Rhea 15909, 15910; KEGG R05320; MetaNetX MNXR104730

176. UDP-N-acetyl-D-galactosamine pyrophosphohydrolase (periplasm), EC 3.6.1.45
   H2O + UDP-N-acetyl-D-galactosamine => N-Acetyl-D-galactosamine 1-phosphate + 2 H+ + UMP  (periplasm)
   Genes: EcolC_3136
   MetaNetX MNXR105017

177. N-acetyl-D-galactosamine 1-phosphatase (periplasm), EC 3.1.3.10
   N-Acetyl-D-galactosamine 1-phosphate + H2O => N-Acetyl-D-galactosamine + Phosphate  (periplasm)
   MetaNetX MNXR95233

178. UDP-N-acetyl-D-glucosamine pyrophosphohydrolase (periplasm), EC 3.6.1.45
   H2O + UDP-N-acetyl-D-glucosamine => N-Acetyl-D-glucosamine 1-phosphate + 2 H+ + UMP  (periplasm)
   Genes: EcolC_3136
   MetaNetX MNXR105020

179. N-acetyl-D-glucosamine 1-phosphatase (periplasm), EC 3.1.3.10
   N-Acetyl-D-glucosamine 1-phosphate + H2O => N-Acetyl-D-glucosamine + Phosphate  (periplasm)
   MetaNetX MNXR95245

180. Alpha,alpha-trehalase (periplasm), EC 3.2.1.28
   H2O + Trehalose => 2 D-Glucose  (periplasm)
   Genes: EcolC_2429
   Rhea 20868, 20869; KEGG R00010, R06103; MetaNetX MNXR95163

181. UDPgalactose pyrophosphohydrolase, EC 3.6.1.45
   H2O + UDPgalactose => Alpha-D-Galactose 1-phosphate + 2 H+ + UMP  (periplasm)
   Genes: EcolC_3136
   MetaNetX MNXR105060

182. D-galactose 1-phosphatase, EC 3.1.3.94
   Alpha-D-Galactose 1-phosphate + H2O => D-Galactose + Phosphate  (periplasm)
   Genes: EcolC_2593
   Rhea 29316, 29317; KEGG R10622; MetaNetX MNXR99922

183. UDPglucose pyrophosphohydrolase, EC 3.6.1.8, 3.6.1.45, 3.6.1.9
   H2O + UDPglucose => D-Glucose 1-phosphate + 2 H+ + UMP  (periplasm)
   Genes: EcolC_3136
   Rhea 29558, 29557; KEGG R00287; MetaNetX MNXR143430

184. UDP-D-glucuronate pyrophosphohydrolase (periplasm)
   H2O + UDP-D-glucuronate => D-Glucuronate 1-phosphate + 2 H+ + UMP  (periplasm)
   Genes: EcolC_3136
   Rhea 29562, 29559; MetaNetX MNXR105055

185. Glucuronate 1-phosphate phosphatase (periplasm)
   D-Glucuronate 1-phosphate + H2O => D-Glucuronate + Phosphate  (periplasm)
   MetaNetX MNXR100480

186. Uridine hydrolase, EC 3.2.2.3
   H2O + Uridine => D-Ribose + Uracil  (cytosol)
   Genes: EcolC_1486 or EcolC_2994 or rihC
   Rhea 15580, 15578; KEGG R01080; MetaNetX MNXR105161

187. Xylose isomerase, EC 5.3.1.5
   D-Xylose <=> D-Xylulose  (cytosol)
   Genes: EcolC_0149
   Rhea 22818, 22816; KEGG R01432; MetaNetX MNXR105253

188. Xylulokinase, EC 2.7.1.17
   ATP + D-Xylulose => ADP + H+ + D-Xylulose 5-phosphate  (cytosol)
   Genes: EcolC_3594 or EcolC_0150
   Rhea 10966, 10965; KEGG R01639; MetaNetX MNXR105255

189. D Tagatose 1 phosphate kinase
   ATP + D-Tagatose-1-phosphate => ADP + H+ + D-Tagatose 1,6-biphosphate  (cytosol)
   Genes: EcolC_1909
   MetaNetX MNXR104664

190. Chitobiose-6-phosphate hydrolase
   Chitobiose-6-phosphate + H2O => N-Acetyl-D-glucosamine 6-phosphate + N-Acetyl-D-glucosamine  (cytosol)
   Genes: EcolC_1898
   MetaNetX MNXR96671 Closed in the default model.

191. 2hh24dd hydratase
   2-Hydroxyhepta-2-4-dienedioate + H2O => 2,4-Dihydroxyhept-2-enedioate  (cytosol)
   Genes: EcolC_3706
   MetaNetX MNXR137939

192. 2hh24dd hydratase
   2-Hydroxyhepta-2-4-dienedioate + H2O <=> 2,4-Dihydroxyhept-2-enedioate  (cytosol)
   Genes: EcolC_3706
   MetaNetX MNXR137939

193. L-fucose isomerase, EC 5.3.1.3
   D Arabinose <=> D-Ribulose  (cytosol)
   Genes: EcolC_0910
   Rhea 13849, 13852; KEGG R01577; MetaNetX MNXR95909

194. Galactosamine-6-phosphate isomerase
   N Acetyl D galactosamine 6 phosphate => D-Tagatose 6-phosphate  (cytosol)
   Genes: EcolC_0557
   MetaNetX MNXR95235

195. Gamma-glutamyl-gamma aminobutyric acid dehydrogenase, EC 1.2.1.-
   Gamma-glutamyl-gamma-butyraldehyde + H2O + NADP+ <=> Gamma-glutamyl-gamma aminobutyric acid + 2 H+ + NADPH  (cytosol)
   Genes: EcolC_2325
   Rhea 28410, 28412; KEGG R07418; MetaNetX MNXR100113

196. Gamma-glutamyl-gamma-aminobutyric acid hydrolase, EC 3.5.1.94
   Gamma-glutamyl-gamma aminobutyric acid + H2O => 4-Aminobutanoate + L-Glutamate  (cytosol)
   Genes: EcolC_2327
   Rhea 19740, 19739; KEGG R07419; MetaNetX MNXR100114

197. Gamma glutamyl putrescine synthase, EC 6.3.1.11
   ATP + L-Glutamate + Putrescine => ADP + Gamma-glutamyl-putrescine + H+ + Phosphate  (cytosol)
   Genes: EcolC_2328
   MetaNetX MNXR100132

198. Gamma glutamyl putrescine oxidase
   Gamma-glutamyl-putrescine + H2O + O2 => Gamma-glutamyl-gamma-butyraldehyde + Hydrogen peroxide + Ammonium  (cytosol)
   Genes: EcolC_2324
   MetaNetX MNXR100131